Pathway figure: Two proposed biosynthesis pathways involving Pen and Pal
Paper: Pen and Pal Are Nucleotide-Sugar Dehydratases That Convert UDP-GlcNAc to UDP-6-Deoxy-d-GlcNAc-5,6-ene and Then to UDP-4-Keto-6-deoxy-l-AltNAc for CMP-Pseudaminic Acid Synthesis in Bacillus thuringiensis. Zi Li, et al. J Biol Chem. 2015 Jan 9;290(2):691-704. PMC4294493, F8

Caption: Two proposed biosynthesis pathways involving Pen and Pal. In a sequential reaction pathway, Pen was incubated with UDP-GlcNAc, and Pal was then added. In the co-incubation pathway, both enzymes Pen and Pal were incubated together with UDP-GlcNAc. In the sequential reaction, UDP-GlcNAc was converted to UDP-6-deoxy-d-GlcNAc-5,6-ene (labeled as “C”) by Pen, followed by Pal converting C to keto and hydrated forms of l-configured UDP-4-keto-6-deoxy-l-AltNAc (labeled as “K” and “H”). Note that products K and H were able to undergo C4″ transamination reaction by Pam leading to product A, UDP-4-amino-6-deoxy-l-AltNAc. In the co-incubation pathway, UDP-GlcNAc was converted to a mixture of four products, including C, K, H, and a novel product F, a d-configured UDP-4-keto-6-deoxy-d-GlcNAc. After a long period of incubation, the product would be predominantly F, as the other products, including C, K, and H, would be consumed. Note that product F, UDP-4-keto-6-deoxy-d-GlcNAc, was not a substrate for Pam; hence Pam was unable to C4″ transaminate this d-configured UDP-sugar.
